# hsa-miR-670-3p

Organism: Homo sapiens
Source: miRTarBase
Content: experimentally tested microRNA to target interactions; genes are those of the organism named

Weak evidence from HITS-CLIP, PMID 19536157 (49):
- AHCYL2 (adenosylhomocysteinase like 2)
- AKR1D1 (aldo-keto reductase family 1 member D1)
- ARHGEF37 (Rho guanine nucleotide exchange factor 37)
- C1QTNF3 (C1q and TNF related 3)
- C8A (complement C8 alpha chain)
- CAPN6 (calpain 6)
- CDCA4 (cell division cycle associated 4)
- CNOT6 (CCR4-NOT transcription complex subunit 6)
- ENPP5 (ectonucleotide pyrophosphatase/phosphodiesterase family member 5)
- FAM13B (family with sequence similarity 13 member B)
- FAM9C (family with sequence similarity 9 member C)
- FLYWCH2 (FLYWCH family member 2)
- FSTL3 (follistatin like 3)
- GRAMD1B (GRAM domain containing 1B)
- GRAMD2B (GRAM domain containing 2B)
- GRIK3 (glutamate ionotropic receptor kainate type subunit 3)
- HIF1AN (hypoxia inducible factor 1 subunit alpha inhibitor)
- HMBOX1 (homeobox containing 1)
- IGDCC3 (immunoglobulin superfamily DCC subclass member 3)
- IMPG1 (interphotoreceptor matrix proteoglycan 1)
- LDLRAD4 (low density lipoprotein receptor class A domain containing 4)
- LONRF2 (LON peptidase N-terminal domain and ring finger 2)
- MEF2D (myocyte enhancer factor 2D)
- MMP2 (matrix metallopeptidase 2)
- MT1A (metallothionein 1A)
- NLGN1 (neuroligin 1)
- NUDT16 (nudix hydrolase 16)
- PDE4DIP (phosphodiesterase 4D interacting protein)
- PGD (phosphogluconate dehydrogenase)
- PIP5K1C (phosphatidylinositol-4-phosphate 5-kinase type 1 gamma)
- PPP1R3E (protein phosphatase 1 regulatory subunit 3E)
- PSMC2 (proteasome 26S subunit, ATPase 2)
- PTPRC (protein tyrosine phosphatase receptor type C)
- PYGO2 (pygopus family PHD finger 2)
- RANGAP1 (Ran GTPase activating protein 1)
- SCOC (short coiled-coil protein)
- SLC43A1 (solute carrier family 43 member 1)
- SPA17 (sperm autoantigenic protein 17)
- TARDBP (TAR DNA binding protein)
- TAS2R4 (taste 2 receptor member 4)
- THBS2 (thrombospondin 2)
- TLCD2 (TLC domain containing 2)
- TRIOBP (TRIO and F-actin binding protein)
- TXNL4A (thioredoxin like 4A)
- USP3 (ubiquitin specific peptidase 3)
- ZNF236 (zinc finger protein 236)
- ZNF470 (zinc finger protein 470)
- ZNF724 (zinc finger protein 724)
- ZSWIM9 (zinc finger SWIM-type containing 9)

Weak evidence from HITS-CLIP, PMID 23313552 (8):
PLEKHS1, ENTREP3, MBNL1, SNAP29, TMEM127, MRPL37, RSBN1, ZNF138

Weak evidence from HITS-CLIP, PMID 23824327 (90):
- A1CF (APOBEC1 complementation factor)
- ADAMTS5 (ADAM metallopeptidase with thrombospondin type 1 motif 5)
- APOL6 (apolipoprotein L6)
- APP (amyloid beta precursor protein)
- ARID3A (AT-rich interaction domain 3A)
- ATP2B3 (ATPase plasma membrane Ca2+ transporting 3)
- ATP6AP1L (ATPase H+ transporting accessory protein 1 like (pseudogene))
- ATXN3 (ataxin 3)
- ATXN3L (ataxin 3 like)
- BCL2L2-PABPN1 (BCL2L2-PABPN1 readthrough)
- BRCC3 (BRCA1/BRCA2-containing complex subunit 3)
- BUD23 (BUD23 rRNA methyltransferase and ribosome maturation factor)
- C1orf21 (chromosome 1 open reading frame 21)
- C4orf36 (chromosome 4 open reading frame 36)
- CAV1 (caveolin 1)
- CBX6 (chromobox 6)
- CCDC85C (coiled-coil domain containing 85C)
- CD55 (CD55 molecule (Cromer blood group))
- CELSR2 (cadherin EGF LAG seven-pass G-type receptor 2)
- CEP15 (centrosomal protein 15)
- CLMP (CXADR like cell adhesion molecule)
- CSNK1G2 (casein kinase 1 gamma 2)
- DAAM1 (dishevelled associated activator of morphogenesis 1)
- DCAF7 (DDB1 and CUL4 associated factor 7)
- DENND5B (DENN domain containing 5B)
- DHTKD1 (dehydrogenase E1 and transketolase domain containing 1)
- DNAJA1 (DnaJ heat shock protein family (Hsp40) member A1)
- DSTYK (dual serine/threonine and tyrosine protein kinase)
- DUSP10 (dual specificity phosphatase 10)
- DYM (dymeclin)
- ELP2 (elongator acetyltransferase complex subunit 2)
- FAM167B (family with sequence similarity 167 member B)
- FRMD6 (FERM domain containing 6)
- GNG12 (G protein subunit gamma 12)
- GPC5 (glypican 5)
- GPR55 (G protein-coupled receptor 55)
- GRID1 (glutamate ionotropic receptor delta type subunit 1)
- GRIN2B (glutamate ionotropic receptor NMDA type subunit 2B)
- H2BC5 (H2B clustered histone 5)
- HMGB1 (high mobility group box 1)
- HOXA9 (homeobox A9)
- HOXD4 (homeobox D4)
- IFTAP (intraflagellar transport associated protein)
- JMJD1C (jumonji domain containing 1C)
- LINC00598 (long independently transcribed non-coding RNA 598)
- LRRC57 (leucine rich repeat containing 57)
- MACROD2 (mono-ADP ribosylhydrolase 2)
- MEAK7 (MTOR associated protein MEAK7)
- MRM3 (mitochondrial rRNA methyltransferase 3)
- MYPN (myopalladin)
- OTUD7A (OTU deubiquitinase 7A)
- PABPN1 (poly(A) binding protein nuclear 1)
- PARD6B (par-6 family cell polarity regulator beta)
- PCNT (pericentrin)
- PDLIM3 (PDZ and LIM domain 3)
- PHF3 (PHD finger protein 3)
- PLCG1 (phospholipase C gamma 1)
- PLXNA3 (plexin A3)
- PPP4R2 (protein phosphatase 4 regulatory subunit 2)
- PTGDR2 (prostaglandin D2 receptor 2)
- RAB13 (RAB13, member RAS oncogene family)
- RBMS3 (RNA binding motif single stranded interacting protein 3)
- RORA (RAR related orphan receptor A)
- RSPH4A (radial spoke head component 4A)
- RUNX1T1 (RUNX1 partner transcriptional co-repressor 1)
- SERTAD4 (SERTA domain containing 4)
- SLC22A6 (solute carrier family 22 member 6)
- SLC25A25 (solute carrier family 25 member 25)
- SLC6A20 (solute carrier family 6 member 20)
- SLC7A14 (solute carrier family 7 member 14)
- SLFN12 (schlafen family member 12)
- SLIT1 (slit guidance ligand 1)
- SMAD4 (SMAD family member 4)
- SMAD6 (SMAD family member 6)
- SNAI2 (snail family transcriptional repressor 2)
- SNAPC3 (small nuclear RNA activating complex polypeptide 3)
- SP1 (Sp1 transcription factor)
- SRCIN1 (SRC kinase signaling inhibitor 1)
- STC2 (stanniocalcin 2)
- SZRD1 (SUZ RNA binding domain containing 1)
- TENM3 (teneurin transmembrane protein 3)
- TGFBR3 (transforming growth factor beta receptor 3)
- TNRC6C (trinucleotide repeat containing adaptor 6C)
- TNS3 (tensin 3)
- TXLNB (taxilin beta)
- WASF2 (WASP family member 2)
- WNT4 (Wnt family member 4)
- XKR4 (XK related 4)
- ZNF286A (zinc finger protein 286A)
- ZSCAN16 (zinc finger and SCAN domain containing 16)

Weak evidence from HITS-CLIP, PMID 24906430 (1):
ERBB2

Weak evidence from PAR-CLIP, PMID 20371350 (15):
NRBF2, JAML, EIF4A1, POTED, LDHD, PPIP5K2, SIGLEC14, ANGPTL3, ZNF107, DNAJC10, CFAP418, SULT1B1, RNF152, SFT2D2, SOD2

Weak evidence from PAR-CLIP, PMID 21572407 (1):
ZNF844

Weak evidence from PAR-CLIP, PMID 22012620 (12):
- CALHM5 (calcium homeostasis modulator family member 5)
- TBL1XR1 (TBL1X/Y related 1)
- GABRA5 (gamma-aminobutyric acid type A receptor subunit alpha5)
- SCML2 (Scm polycomb group protein like 2)
- CSGALNACT1 (chondroitin sulfate N-acetylgalactosaminyltransferase 1)
- DPYSL2 (dihydropyrimidinase like 2)
- BUB1 (BUB1 mitotic checkpoint serine/threonine kinase)
- TFIP11 (tuftelin interacting protein 11)
- TXLNG (taxilin gamma)
- CDK6 (cyclin dependent kinase 6)
- SPIC (Spi-C transcription factor)
- MID1 (midline 1)

Weak evidence from PAR-CLIP, PMID 22100165 (2):
- CEPT1 (choline/ethanolamine phosphotransferase 1)
- ITM2B (integral membrane protein 2B)

Weak evidence from PAR-CLIP, PMID 22291592 (2):
- ARF6 (ARF GTPase 6)
- CLCN6 (Cl-/H+ antiporter 6)

Weak evidence from PAR-CLIP, PMID 23446348 (2):
ACSL6, MCAM

Weak evidence from PAR-CLIP, PMID 23592263 (11):
ADM, ARPP19, TMTC1, RDH10, FAM13C, TOMM20, PLCXD3, LIMA1, EDN1, TGOLN2, ENDOD1

Weak evidence from PAR-CLIP, PMID 24398324 (2):
- MAT2A (methionine adenosyltransferase 2A)
- TMEM106B (transmembrane protein 106B)

Weak evidence from PAR-CLIP, PMID 27292025 (3):
- CAMK2N1 (calcium/calmodulin dependent protein kinase II inhibitor 1)
- PPM1K (protein phosphatase, Mg2+/Mn2+ dependent 1K)
- SLC2A5 (solute carrier family 2 member 5)
